Automatic matches of the figure's words to Homo sapiens gene names (unchecked): TSC1, TBC1D7, TSC2, RHEB, MLST8, DEPDC5, NPRL2, MIOS, SEH1L, WDR24, WDR59, SEC13

Caption: Signaling pathways that modulate amino acid, insulin/IGF-I, and resistance exercise–induced activation of mTORC1 signaling. Hormones such as insulin and IGF-I signal to mTORC1 through Akt- and ERK1/2-dependent inactivation of TSC1/2 GAP activity, leading to enhanced GTP-loading of Rheb at late endosomal/lysosomal membranes. Amino acids promote GTP loading of RagA/B by both inhibiting Ragulator GAP activity and stimulating GATOR GEF activity. Ragulator also acts to localize the Rag complex to the late endosomal/lysosomal membrane. The binding of mTORC1 to the Rag complex allows it to interact with Rheb-GTP and become active. The signaling pathway or pathways through which resistance exercise acts to stimulate mTORC1 signaling is less clear, with Akt, ERK, and phosphatidic acid all playing possible roles. c7orf59, chromosome 7 open reading frame 59; ERK, extracellular-regulated protein kinase; GAP, GTPase activator protein; GATOR, GAP activity toward Rags; GEF, guanine nucleotide exchange factor; IGF-I, insulin-like growth factor I; mLST8, lethal with SEC13 protein 8; mTOR, mechanistic target of rapamycin; mTORC, mTOR complex; Rag, Ras-related GTP binding; raptor, regulatory-associated protein of mTOR, complex 1; Rheb, ras homolog enriched in brain; Sec13, secretory 13; TBC1D7, ubiquitin specific peptide 6 (Trc-2)/budding uninhibited by benzimidazole/cell division cycle; TSC, tuberous sclerosis complex.
Paper: Integration of signals generated by nutrients, hormones, and exercise in skeletal muscle. Scot R Kimball. Am J Clin Nutr. 2014 Jan;99(1):237S-242S. PMC3862457, FIGURE 1
Pathway figure: Signaling pathways that modulate amino acid, insulin/IGF-I, and resistance exercise–induced activation of mTORC1 signaling
